EC 4.2.2.2: pectate lyase (BRENDA) (part 7 of 9)
Reaction: Eliminative cleavage of (1->4)-alpha-D-galacturonan to give oligosaccharides with 4-deoxy-alpha-D-galact-4-enuronosyl groups at their non-reducing ends

Protein in Niveispirillum irakense: studied in [Novoa de Armas 2002, Novoa de Armas 2004, Payasi 2009]
Substrates and products in Niveispirillum irakense: pectin -> ? [Payasi 2009]; polygalacturonate -> unsaturated oligogalacturonides (pectate lyase cleaves the alpha-1,4 glycosidic bonds of polygalacturonate via a beta-elimination reaction) [Payasi 2009]
Metals and ions in Niveispirillum irakense: Ca2+ (optimum Ca2+ concentration at 0.2 mM) [Payasi 2009]
Inhibitors (-) in Niveispirillum irakense: Ba2+ (strong inhibition) [Payasi 2009]; Zn2+ (strong inhibition) [Payasi 2009]
Molecular weight in Niveispirillum irakense: 44400 Da (SDS-PAGE) [Payasi 2009]
pH optimum in Niveispirillum irakense: 9 [Payasi 2009]
Temperature optimum in Niveispirillum irakense: 40 °C [Payasi 2009]
pI in Niveispirillum irakense: 6.2 (isoelectric focusing) [Payasi 2009]
Crystal structure in Niveispirillum irakense: hanging-drop vapour-diffusion method at 4°C. The crystals are hexagonal, with unit-cell parameters a = b = 85.55 A, c * 230.13 A, gamma = 120° and belong to space group P6(5)22 or P6(1)22, having one molecule per asymmetric unit [Novoa de Armas 2002]; vapour-diffusion method, three-dimensional structure is determined at 2.65 A resolution. Crystals are hexagonal, belonging to space group P6(5)22, with unit cell parameters a = b = 85.37 A, c = 231.32 A. [Novoa de Armas 2004]
Cloning in Niveispirillum irakense: expressed in Escherichia coli [Payasi 2009]
Names used in Niveispirillum irakense: PelA [Novoa de Armas 2002, Novoa de Armas 2004, Payasi 2009]

Protein in Fragaria x ananassa: studied in [Santiago-Domenech 2008, Garcia-Gago 2009, Sesmero 2009, Pose 2015]; cultivar Chandler [Youssef 2009]
Function in Fragaria x ananassa: physiological function (downregulation of pectate lyase by antisense transformation leads to transgenicplants with fruits firmer than the control. The average molecular masses of transgenic pectins are higher than that of the control. The mean length values for chelated chains increases from 84 nm in the control to 95.5 nm in antisense samples. Sodium carbonate-soluble polyuronides are longer in transgenic fruits. Transgenic pectins show a more complex structure, with a higher percentage of branched chains than the control) [Pose 2015]
Source tissue in Fragaria x ananassa: fruit [Garcia-Gago 2009, Youssef 2009]; fruit juice [Sesmero 2009]
Variants in Fragaria x ananassa: transgenic lines exhibiting a greater than 90% reduction in pectate lyase transcript abundance are generated. Wall extracts from transgenic fruits show a reduction in pectin solubility and decreased depolymerization of more tightly bound polyuronides. Additional patterns of differential extraction of other wall-associated pectin subclasses are apparent, particularly in the sodium carbonate and chelator-soluble polymers. Microscopic studies reveal that the typical ripening-associated loss of cell-cell adhesion is substantially reduced in the transgenic fruits [Santiago-Domenech 2008]
Cloning in Fragaria x ananassa: expressed in the transgenic strawberry lines Pel 1 and Pel 3 [Youssef 2009]
Application in Fragaria x ananassa: molecular biology (pectate lyase plays an important degradative role in the primary wall and middle lamella in ripening strawberry fruit, and should be included in synergistic models of cell wall disassembly) [Santiago-Domenech 2008]; food industry (inhibition of the pectate lyase gene improves postharvest behavior of strawberries) [Garcia-Gago 2009]; food industry (effects of pectate lyase-silencing in tissue integrity increases the content of large particles in juice, its viscoelastic properties being modified and its viscosity increased) [Sesmero 2009]; food industry (firmness of full ripen strawberry fruits from Pel lines is significantly higher than control fruits, while color and soluble solids are not affected. The increase of firmness in Pel lines is maintained when ripe fruits are stored for 3 days at 25°C) [Youssef 2009]
Names used in Fragaria x ananassa: pectate lyase [Santiago-Domenech 2008]; PelA [Garcia-Gago 2009]; Pel [Youssef 2009]

Protein in Phytophthora capsici: studied in [Jia 2009]; G2XKV7 (gene Pcpel2) [Wang 2011]
Substrates and products in Phytophthora capsici: citrus pectin -> ? [Jia 2009]; polygalacturonate -> unsaturated oligogalacturonides [Jia 2009]
Metals and ions in Phytophthora capsici: Ca2+ (absolute requirement for Ca2+for pectin degradation, no other divalent cation (Mg2+, Mn2+, Ba2+, Cu2+, Zn2+ or Co2+) can substitute for Ca2+, pectate lyase activity is undetectable without Ca2+ and the maximum activity is at 0.75 mm CaCl2, while enzymatic activity decreases at higher concentrations of Ca2+) [Jia 2009]
Inhibitors (-) in Phytophthora capsici: Ba2+ [Jia 2009]; Zn2+ [Jia 2009]
Specific activity in Phytophthora capsici: 750 µmol/min/mg (purified recombinant PCPEL2 expressed from pLysS, pH not specified in the publication, temperature not specified in the publication) [Wang 2011]; 860 µmol/min/mg (purified recombinant PCPEL2 expressed from pMAL, pH not specified in the publication, temperature not specified in the publication) [Wang 2011]
Expression in Phytophthora capsici: up-regulated (isolate Phytophthora capsici SD33 shows an approximately 8fold increase of pectate lyase activity grown on pepper extract plus pectin compared with those on pectin alone as carbon source) [Jia 2009]
Crystal structure in Phytophthora capsici: purified recombinant PCPEL2, hanging-drop vapour-diffusion method, 16°C, 0.001 ml of protein solution containing 5 mg/ml protein in 10 mM Tris-HCl, pH 7.5, 150 mM NaCl and 1 mM DTT, is mixed with 0.001 ml of reservoir solution containing 0.1 M HEPES, pH 7.5, 10% w/v PEG 6000, 5% v/v 2-methy-2,4-pentanediol, equilibration versus 0.2 ml of reservoir solution, 5 days, X-ray diffraction structure determination and analysis [Wang 2011]
Cloning in Phytophthora capsici: gene Pcpel2, DNA and amino acid sequence determination and analysis, expression of His-tagged enzyme in Escherichia coli BL21(DE3) using the pMAL or pLysS system, expression of maltose binding fusion protein, MBP-PCPEL2 [Wang 2011]
Purification in Phytophthora capsici: recombinant His-tagged PCPEL2 from Escherichia coli strain BL21(DE3), 34.1fold from the pLysS system and 53.8fold from the pMal system, by nickel affinity chromatography and gel filtration chromatography, recombinant MBP-PCPEL2 by amylose affinity chromatography [Wang 2011]
Names used in Phytophthora capsici: PCPEL2 [Wang 2011]

Protein in Bacillus sp. (in: Bacteria) KSM-P15: studied in [Kobayashi 1999b, Akita 2000, Akita 2001, Payasi 2009]; pel15H (Q9XDT1) [Ogawa 2000]; pel15E (Q9XDT2) [Sawada 2000]; Q9RHW0 (KSM-P15) [Hatada 2000]
Substrates and products in Bacillus sp. (in: Bacteria) KSM-P15: protopectinase-like activity on cotton fibers [Kobayashi 1999b]; polygalacturonic acid -> unsaturated oligogalacturonate (random attack; product: a mixture of 4,5-unsaturated oligogalacturonides, approximately molar ratios of 12:74:14 for monomer, dimer, and trimer, respectively) [Kobayashi 1999b]; pectin -> ? (with degrees of esterification of 31%, 63% and 94% is degraded with 103%, 84% and 46% of the activity with polygalacturonic acid) [Ogawa 2000]; polygalacturonic acid -> ? (degradation through an endo-type fashion) [Ogawa 2000]; pectin -> ? (relative degradation rates of citrus pectin with methylation degrees 31%, 63% and 94% is 124%, 73% and 9% compared to polygalacturonic acid) [Sawada 2000]; polygalacturonic acid -> unsaturated oligogalacturonides [Sawada 2000]; polygalacturonic acid -> unsaturated oligogalacturonide [Hatada 2000]; pectin -> ? [Payasi 2009]; polygalacturonate -> unsaturated oligogalacturonides (pectate lyase cleaves the alpha-1,4 glycosidic bonds of polygalacturonate via a beta-elimination reaction) [Payasi 2009]

Protein in Globodera rostochiensis: studied in [Kudla 2007]; pel2 (Q53EK1) (gene pel-2) [Geric Stare 2011]
Natural substrates and products in Globodera rostochiensis: the Gr-PEL2 protein is capable of inducing profound changes in the plant morphology, not related to tissue maceration or soft rot [Kudla 2007]
Metals and ions in Globodera rostochiensis: Ca2+ (activates, active site binding structure, overview) [Geric Stare 2011]
Function in Globodera rostochiensis: evolution (pectate lyase 2 sequence analysis and evolutionary analysis, overview) [Geric Stare 2011]; physiological function (pectate lyase 2 degrades the unesterified polygalacturonate pectate of the host cell wall) [Geric Stare 2011]
Localisation in Globodera rostochiensis: extracellular (the enzyme is secreted and injected into the host plant) [Geric Stare 2011]
Cloning in Globodera rostochiensis: transient expression of Gr-Pel2 in leaves of Nicotiana benthamiana results in severe malformations of the infiltrated tissues, not relating to maceration and soft rot symptom [Kudla 2007]; gene pel-2, DNA and amino acid sequence determination and analysis, sequence comparisons and phylogenetic analysis [Geric Stare 2011]
Names used in Globodera rostochiensis: Gr-PEL2 [Kudla 2007, Geric Stare 2011]; Gr-PEL-2 [Geric Stare 2011]; pectate lyase 2 [Geric Stare 2011]; pel-2 [Geric Stare 2011]

Protein in Paenibacillus amylolyticus: pelA (D3JTC1), pelB (D3JTC2) (pelA (D3JTC1): PelA; gene pelA; pelB (D3JTC2): gene pelB) [Boland 2010]
Substrates and products in Paenibacillus amylolyticus: substrates are highly methylated pectin and polygalacturonic acid, substrate specificity of PelA, overview [Boland 2010]; substrates are highly methylated pectin and polygalacturonic acid, substrate specificity of PelB, overview [Boland 2010]
Metals and ions in Paenibacillus amylolyticus: Ca2+ (activates optimally at 0-2.5 mM) [Boland 2010]
pH optimum in Paenibacillus amylolyticus: 9.5 [Boland 2010]; 10.5 [Boland 2010]
Temperature optimum in Paenibacillus amylolyticus: 40 °C [Boland 2010]
Temperature range in Paenibacillus amylolyticus: 15-65 °C (activity range) [Boland 2010]; 25-65 °C (activity range) [Boland 2010]
Cloning in Paenibacillus amylolyticus: gene pelA [Boland 2010]; gene pelB [Boland 2010]
Names used in Paenibacillus amylolyticus: PelA [Boland 2010]; PelB [Boland 2010]

Protein in Chondrostereum purpureum: studied in [Miyairi 2002]
Substrates and products in Chondrostereum purpureum: polygalacturonic acid -> 4,5-unsaturated digalacturonic acid + 4,5-unsaturated trigalacturonic acid + oligogalacturonic acid (endo-type reaction) [Miyairi 2002]
Metals and ions in Chondrostereum purpureum: Ca2+ (both pectate lyase I and II require 0.2 mM Ca2+ for maximal activity) [Miyairi 2002]
Source tissue in Chondrostereum purpureum: culture filtrate [Miyairi 2002]
Post-translational modification in Chondrostereum purpureum: glycoprotein [Miyairi 2002]
Subunits in Chondrostereum purpureum: x * 48000, SDS-PAGE [Miyairi 2002]
Molecular weight in Chondrostereum purpureum: 48000 Da (x * 48000, SDS-PAGE) [Miyairi 2002]
pH optimum in Chondrostereum purpureum: 9.5 [Miyairi 2002]
pI in Chondrostereum purpureum: 4.1 (pectate lyase II) [Miyairi 2002]; 4.2 (pectate lyase I) [Miyairi 2002]
Thermal stability in Chondrostereum purpureum: 50 °C (stable up to) [Miyairi 2002]
Purification in Chondrostereum purpureum: pectate lyase I and II [Miyairi 2002]

Protein in Streptomyces fradiae: IFO 3439 [Sato 1975]
Substrates and products in Streptomyces fradiae: hexagalacturonic acid -> ? (17.2% of the activity with polygalacturonic acid) [Sato 1975]; macerating activity on Ganpi bark, carrot, radish and sweet potato [Sato 1975]; pentagalacturonic acid -> saturated digalacturonic acid + unsaturated trigalacturonic acid + saturated trigalacturonic acid + unsaturated digalacturonic acid (5.9% of the activity with polygalacturonic acid) [Sato 1975]; polygalacturonic acid -> unsaturated oligogalacturonate (random attack) [Sato 1975]
Metals and ions in Streptomyces fradiae: Ca2+ (required, optimal concentration varies with levels of the substrate) [Sato 1975]
Specific activity in Streptomyces fradiae: 176 µmol/min/mg [Sato 1975]
Source tissue in Streptomyces fradiae: culture filtrate [Sato 1975]
pH optimum in Streptomyces fradiae: 9-9.2 [Sato 1975]
pH stability in Streptomyces fradiae: 6-9 (stable at 2°C for 72 h or at 30°C for 3 h) [Sato 1975]
Thermal stability in Streptomyces fradiae: 30 °C (pH 6.0-9.0, 3 h, stable) [Sato 1975]

Protein in Priestia megaterium: studied in [Mukhopadhyay 2012]
Metals and ions in Priestia megaterium: Ca2+ (activates, optimal at 1 mM) [Mukhopadhyay 2012]
Activators (+) in Priestia megaterium: activity of pectate lyase is 9fold higher at 90°C in the presence of hydroxyapatite nanoparticles than in the presence of 1 mM CaCl2 [Mukhopadhyay 2012]
KM in Priestia megaterium: enzyme kinetics and thermodynamics at 75°C and 90°C in presence or absence of hydroxyapatite nanoparticles, detailed overview [Mukhopadhyay 2012]
Specific activity in Priestia megaterium: 852 µmol/min/mg (purified native enzyme, pH 8.5, 55°C) [Mukhopadhyay 2012]
Variants in Priestia megaterium: improvement of thermostability and activity of pectate lyase in the presence of hydroxyapatite nanoparticles [Mukhopadhyay 2012]
pH optimum in Priestia megaterium: 8.5 (assay at) [Mukhopadhyay 2012]
Temperature optimum in Priestia megaterium: 55 °C (assay at) [Mukhopadhyay 2012]
Thermal stability in Priestia megaterium: improvement of thermostability and activity of pectate lyase in the presence of hydroxyapatite nanoparticles [Mukhopadhyay 2012]; 90 °C (half-life of pectate lyase is 60fold higher in the presence of hydroxyapatite nanoparticles than in the presence of 1 mM CaCl2. Thermodynamic analysis of the nanoparticle-induced stability reveals an enhanced entropy-enthalpy compensation by hydroxyapatite nanoparticles since a reciprocal linearity of the enthalpy-entropy change to 90°C is observed) [Mukhopadhyay 2012]
Purification in Priestia megaterium: native enzyme 18.6fold from strain AK2 culture supernatant by cation exchange chromatography and gel filtration [Mukhopadhyay 2012]

Protein in Colletotrichum lindemuthianum: J9R912 (single copy gene pecCl1) [Cnossen-Fassoni 2013]
Metals and ions in Colletotrichum lindemuthianum: Ca2+ (required, 1 mM) [Cnossen-Fassoni 2013]
Function in Colletotrichum lindemuthianum: evolution (the enzyme belongs to te pectate lyase family) [Cnossen-Fassoni 2013]; malfunction (gene inactivation does not result in complete loss of pectate lyase activity, but the symptoms of anthracnose in the infected host plants are reduced) [Cnossen-Fassoni 2013]; physiological function (the organism causes anthracnose in infected bean plants, pectate lyase encoded by the pecCl1 gene is an important determinant for the aggressiveness of Colletotrichum lindemuthianum) [Cnossen-Fassoni 2013]
Expression in Colletotrichum lindemuthianum: up-regulated (analysis of the differential expression of pecCl1 during different stages of infection shows a significant increase in pecCl1 expression five days after infection, at the onset of the necrotrophic phase) [Cnossen-Fassoni 2013]
Source tissue in Colletotrichum lindemuthianum: analysis of the differential expression of pecCl1 during different stages of infectionby the phytopathgen shows a significant increase in pecCl1 expression five days after infection, at the onset of the necrotrophic phase [Cnossen-Fassoni 2013]
Variants in Colletotrichum lindemuthianum: genetic inactivation, function of the pecCl1 gene is assessed using the genetic inactivation strategy known as split-marker, protoplast transformation, molecular phenotype, overview [Cnossen-Fassoni 2013]
pH optimum in Colletotrichum lindemuthianum: 8.5 (assay at) [Cnossen-Fassoni 2013]
Temperature optimum in Colletotrichum lindemuthianum: 40 °C (assay at) [Cnossen-Fassoni 2013]
Cloning in Colletotrichum lindemuthianum: gene pecCl1, DNA amino acid sequence determination and analysis, phylogenetic analysis, possible cis-regulatory elements and transcription factor binding sites that may be involved in the regulation of genetic expression were detected in the promoter region of the gene [Cnossen-Fassoni 2013]

Protein in Paenibacillus sp. 0602: pelN (W8CR80) [Zhou 2017a]
Substrates and products in Paenibacillus sp. 0602: polygalacturonate -> ? [Zhou 2017a]; ramie fiber -> ? [Zhou 2017a]
Metals and ions in Paenibacillus sp. 0602: Ca2+ (residues D152, D174, and D178 form the Ca2+ ion binding sites) [Zhou 2017a]
Specific activity in Paenibacillus sp. 0602: 1602 µmol/min/mg (wild-type, pH 9.8, 50°C) [Zhou 2017a]; 2797 µmol/min/mg (mutant K93I, pH 9.8, 50°C) [Zhou 2017a]
Variants in Paenibacillus sp. 0602: D174A (mutation in Ca2+ binding site, complete loss of activity) [Zhou 2017a]; K93I (1.75fold increase in specific activity, folding free energy decreases by 1.03 kcal/ml) [Zhou 2017a]
Temperature optimum in Paenibacillus sp. 0602: 67.5 °C (wild-type) [Zhou 2017a]
Crystal structure in Paenibacillus sp. 0602: structure of PelN, to 1.45 A resolution [Zhou 2017a]
Names used in Paenibacillus sp. 0602: PelN [Zhou 2017a]

Protein in Caldicellulosiruptor kronotskyensis: Calkro_0863 (E4SDD0) [Su 2015]
Substrates and products in Caldicellulosiruptor kronotskyensis: methylated pectin -> unsaturated oligogalacturonides + ? [Su 2015]; pectic biomass -> unsaturated oligo-galacturonides + ? [Su 2015]; polygalacturonate -> unsaturated oligogalacturonides [Su 2015]
Metals and ions in Caldicellulosiruptor kronotskyensis: Ca2+ [Su 2015]
KM in Caldicellulosiruptor kronotskyensis: for Polygalacturonate (Km value 060 mg/ml, pH 9.0, 70°C) [Su 2015]
Specific activity in Caldicellulosiruptor kronotskyensis: 172.8 µmol/min/mg (pH 9.0, 70°C) [Su 2015]
pH optimum in Caldicellulosiruptor kronotskyensis: 9 [Su 2015]
Temperature optimum in Caldicellulosiruptor kronotskyensis: 70 °C [Su 2015]
Application in Caldicellulosiruptor kronotskyensis: degradation (enzyme is able to remove most of pectin in hemp fiber with less damage compared to alkaline degumming. Predigestion with the enzyme improves glucose and xylose yield by 14.2% and 311.6%, respectively, for corn stalk, 6.5% and 55% for rice stalk compared with sole action of Novozymes Cellic CTec2) [Su 2015]
Names used in Caldicellulosiruptor kronotskyensis: Calkro_0863 (locus name) [Su 2015]

Protein in Bursaphelenchus xylophilus: BXYJ_LOCUS13245 (Q33CQ4) (BXYJ_LOCUS13245 (Q33CQ4): pectate lyase precursor) [Kikuchi 2006]
Natural substrates and products in Bursaphelenchus xylophilus: the enzyme plays an important role in plant-nematode interactions [Kikuchi 2006]
Substrates and products in Bursaphelenchus xylophilus: polygalacturonic acid -> ? (the recombinant enzyme shows highest activity on polygalacturonic acid and lower activity on more highly methylated pectin) [Kikuchi 2006]
Metals and ions in Bursaphelenchus xylophilus: Ca2+ (BxPEL1 shows full dependency) [Kikuchi 2006]
pH optimum in Bursaphelenchus xylophilus: 8-10 (BxPEL1) [Kikuchi 2006]
Temperature optimum in Bursaphelenchus xylophilus: 55 °C (BxPEL1) [Kikuchi 2006]
Cloning in Bursaphelenchus xylophilus: pectate lyase BxPEL1 [Kikuchi 2006]; pectate lyase BxPEL2 [Kikuchi 2006]
Names used in Bursaphelenchus xylophilus: BxPEL1 [Kikuchi 2006]; BxPEL2 [Kikuchi 2006]

Protein in Hevea brasiliensis: B3SXR0 [Chotigeat 2008]
Substrates and products in Hevea brasiliensis: polygalacturonic acid -> ? [Chotigeat 2008]
Metals and ions in Hevea brasiliensis: Ca2+ (enzyme activity is Ca2+-dependent) [Chotigeat 2008]
Inhibitors (-) in Hevea brasiliensis: EDTA [Chotigeat 2008]
Source tissue in Hevea brasiliensis: transcripts of pectate lyase in the latex of rubber tree at various times after the first tapping is quantified by real-time PCR. Most transcripts are detected on the first day after tapping and then decreased with time [Chotigeat 2008]
Molecular weight in Hevea brasiliensis: 43900 Da (predicted from cDNA) [Chotigeat 2008]
pH optimum in Hevea brasiliensis: 7 [Chotigeat 2008]
Cloning in Hevea brasiliensis: expressed in Escherichia coli [Chotigeat 2008]
Names used in Hevea brasiliensis: Hb-PEL-1 [Chotigeat 2008]; pectate lyase [Chotigeat 2008]

Protein in Bacteroides thetaiotaomicron: studied in [McCarthy 1985]
Substrates and products in Bacteroides thetaiotaomicron: polygalacturonic acid -> unsaturated oligogalacturonate (product: the main product appears to be a disaccharide that contains a DELTA4,5-unsaturated galacturonic acid residue) [McCarthy 1985]
Metals and ions in Bacteroides thetaiotaomicron: Ca2+ (required) [McCarthy 1985]
KM in Bacteroides thetaiotaomicron: Km for poly-D-galacturonic acid: 0.040-0.070 mg/ml [McCarthy 1985]
Specific activity in Bacteroides thetaiotaomicron: 50 µmol/min/mg [McCarthy 1985]
Localisation in Bacteroides thetaiotaomicron: membrane (associated with membranes under certain conditions) [McCarthy 1985]
Subunits in Bacteroides thetaiotaomicron: x * 74000, SDS-PAGE [McCarthy 1985]
Molecular weight in Bacteroides thetaiotaomicron: 74000 Da (x * 74000, SDS-PAGE) [McCarthy 1985]
pH optimum in Bacteroides thetaiotaomicron: 8.7 [McCarthy 1985]

Protein in Alkalihalobacillus alcalophilus: studied in [Payasi 2009]
Substrates and products in Alkalihalobacillus alcalophilus: pectin -> ? [Payasi 2009]; polygalacturonate -> unsaturated oligogalacturonides (pectate lyase cleaves the alpha-1,4 glycosidic bonds of polygalacturonate via a beta-elimination reaction) [Payasi 2009]
Inhibitors (-) in Alkalihalobacillus alcalophilus: Ba2+ (strong inhibition) [Payasi 2009]; Mn2+ (strong inhibition) [Payasi 2009]
Molecular weight in Alkalihalobacillus alcalophilus: 35000 Da (SDS-PAGE) [Payasi 2009]
pH optimum in Alkalihalobacillus alcalophilus: 9-10 [Payasi 2009]
Temperature optimum in Alkalihalobacillus alcalophilus: 45 °C [Payasi 2009]
Names used in Alkalihalobacillus alcalophilus: PelA [Payasi 2009]

Protein in Verticillium dahliae: PEL1 (G2X8L4) [Yang 2018]
Substrates and products in Verticillium dahliae: polygalacturonate -> unsaturated oligogalacturonides [Yang 2018]
Function in Verticillium dahliae: physiological function (purified Pel1 triggers defense responses and confers resistance to Botrytis cinerea and Verticillium dahliae in tobacco and cotton plants. A mutant proterin lacking the enzymatic activity lacks functions to induce both cell death and plant resistance. Enzyme deletion strains severely compromise the virulence of Verticillium dahliae) [Yang 2018]
Expression in Verticillium dahliae: up-regulated (enzyme is strongly induced in Verticillium dahliae infected Nicotiana benthamiana and cotton roots) [Yang 2018]
Localisation in Verticillium dahliae: extracellular (enzyme is secreted into the apoplast of infected plants) [Yang 2018]
Variants in Verticillium dahliae: D125 (loss of catalytic activity) [Yang 2018]; D147 (loss of catalytic activity) [Yang 2018]
Cloning in Verticillium dahliae: expression in Pichia pastoris [Yang 2018]
Names used in Verticillium dahliae: Pel1 [Yang 2018]

Protein in Yersinia enterocolitica: O68975 (ATCC 49397, ATCC 35669 (low activity), and JB580v) [Liao 1999]; studied in [Abbott 2007]
Substrates and products in Yersinia enterocolitica: polygalacturonic acid -> ? (endolytic cleavage) [Liao 1999]; polygalacturonate -> ? [Abbott 2007]
Localisation in Yersinia enterocolitica: cell bound (over 70% of the activity in cell bound fraction) [Liao 1999]
Crystal structure in Yersinia enterocolitica: hanging drop vapor diffusion method at 18°C, apo form (1.5 A resolution), a metal-bound form of YePL2A (2.0 A resolution) and a trigalacturonic acid-bound substrate complex (2.1 A resolution) [Abbott 2007]
Cloning in Yersinia enterocolitica: enzyme from strain ATCC49397 overproduced in Escherichia coli [Liao 1999]
Purification in Yersinia enterocolitica: partial [Liao 1999]

Protein in Nocardiopsis sp.: TOA-1 [Mitsuiki 2002]
Substrates and products in Nocardiopsis sp.: polygalacturonic acid -> ? (random cleavage) [Mitsuiki 2002]
Localisation in Nocardiopsis sp.: extracellular [Mitsuiki 2002]
Molecular weight in Nocardiopsis sp.: 54000 Da [Mitsuiki 2002]
pH optimum in Nocardiopsis sp.: 10 [Mitsuiki 2002]
Temperature optimum in Nocardiopsis sp.: 40 °C [Mitsuiki 2002]
pI in Nocardiopsis sp.: 4.7-4.8 [Mitsuiki 2002]
Names used in Nocardiopsis sp.: NPLase [Mitsuiki 2002]

References:
[Sato 1975] Sato, M.; Kaji, A. Purification and properties of pectate lyase produced by Streptomyces fradiae IFO 3439 (1975), Agric. Biol. Chem., 39, 819-824.
[McCarthy 1985] McCarthy, R.E.; Kotarsky, S.F.; Salyers, A.A. Location and characteristics of enzymes involved in the breakdown of polygalacturonic acid by Bacteroides thetaiotaomicron (1985), J. Bacteriol., 161, 493-499.
[Kobayashi 1999b] Kobayashi, T.; Koike, K.; Yoshimatsu, T.; Higaki, N.; Suzumatsu, A.; Ozawa, T.; Hatada, Y.; Ito, S. Purification and properties of a low-molecular-weight, high-alkaline pectate lyase from an alkaliphilic strain of Bacillus (1999), Biosci. Biotechnol. Biochem., 63, 65-72.
[Liao 1999] Liao, C.H.; Revear, L.; Hotchkiss, A.; Savary, B. Genetic and biochemical characterization of an exopolygalacturonase and a pectate lyase from Yersinia enterolitica (1999), Can. J. Microbiol., 45, 396-403.
[Akita 2000] Akita, M.; Suzuki, A.; Kobayashi, T.; Ito, S.; Yamane, T. Crystallization and preliminary X-ray analysis of high-alkaline pectate lyase (2000), Acta Crystallogr. Sect. D, 56, 749-750.
[Akita 2001] Akita, M.; Suzuki, A.; Kobayashi, T.; Ito, S.; Yamane, T. The first structure of pectate lyase belonging to polysaccharide lyase family 3 (2001), Acta Crystallogr. Sect. D, 57, 1786-1792.
[Novoa de Armas 2002] Novoa de Armas, H.; Rabijns, A.; Verboven, C.; Desair, J.; Vande Broek, A.; Vanderleyden, J.; de Ranter, C. Crystallization and preliminary X-ray diffraction analysis of a novel pectate lyase from Azospirillum irakense (2002), Acta Crystallogr. Sect. D, 58, 292-295.
[Ogawa 2000] Ogawa, A.; Sawada, K.; Saito, K.; Hakamada, Y.; Sumitomo, N.; Hatada, Y.; Kobayashi, T.; Ito, S. A new high-alkaline and high-molecular-weight pectate lyase from a Bacillus isolate: enzymatic properties and cloning of the gene for the enzyme (2000), Biosci. Biotechnol. Biochem., 64, 1133-1141.
[Sawada 2000] Sawada, K.; Ogawa, A.; Ozawa, T.; Sumitomo, N.; Hatada, Y.; Kobayashi, T.; Ito, S. Nucleotide and amino-acid sequences of a new-type pectate lyase from an alkaliphilic strain of Bacillus (2000), Eur. J. Biochem., 267, 1510-1515.
[Hatada 2000] Hatada, Y.; Saito, K.; Koike, K.; Yoshimatsu, T.; Ozawa, T.; Kobayashi, T.; Ito, S. Deduced amino-acid sequence and possible catalytic residues of a novel pectate lyase from an alkaliphilic strain of Bacillus (2000), Eur. J. Biochem., 267, 2268-2275.
[Mitsuiki 2002] Mitsuiki, S.; Eguchi, H.; Hara, Y.; Sakai, M.; Moriyama, Y.; Goto, M.; Furukawa, K. Purification and some properties of pectate lyase from alkaliphilic Nocardiopsis sp. TOA-1 (2002), J. Appl. Glycosci., 49, 497-500.
[Miyairi 2002] Miyairi, K.; Nishida, K.; Takarae, M.; Shikanai, Y.; Okuno, T. Purification and characterization of pectate lyase I and II from fungus Stereum purpureum (2002), J. Appl. Glycosci., 49, 99-106.
[Novoa de Armas 2004] Novoa de Armas, H.; Verboven, C.; de Ranter, C.; et.al. Azospirillum irakense pectate lyase displays a totoidal fold (2004), Acta Crystallogr. Sect. D, 60, 999-1007.
[Kikuchi 2006] Kikuchi, T.; Shibuya, H.; Aikawa, T.; Jones, J.T. Cloning and characterization of pectate lyases expressed in the esophageal gland of the pine wood nematode Bursaphelenchus xylophilus (2006), Mol. Plant Microbe Interact., 19, 280-287.
[Abbott 2007] Abbott, D.W.; Boraston, A.B. A family 2 pectate lyase displays a rare fold and transition metal-assisted beta-elimination (2007), J. Biol. Chem., 282, 35328-35336.
[Kudla 2007] Kudla, U.; Milac, A.; Qin, L.; Overmars, H.; Roze, E.; Holterman, M.; Petrescu, A.; Goverse, A.; Bakker, J.; Helder, J.; Smant, G. Structural and functional characterization of a novel, host penetration-related pectate lyase from the potato cyst nematode Globodera rostochiensis (2007), Mol. Plant Pathol., 8, 293-305.
[Santiago-Domenech 2008] Santiago-Domenech, N.; Jimenez-Bemudez, S.; Matas, A.J.; Rose, J.K.; Munoz-Blanco, J.; Mercado, J.A.; Quesada, M.A. Antisense inhibition of a pectate lyase gene supports a role for pectin depolymerization in strawberry fruit softening (2008), J. Exp. Bot., 59, 2769-2779.
[Chotigeat 2008] Chotigeat, W.; Duangchu, S.; Wititsuwannakun, R.; Phongdara, A. Cloning and characterization of pectate lyase from Hevea brasiliensis (2008), Plant Physiol. Biochem., 47, 243-247.
[Garcia-Gago 2009] Garcia-Gago, J.; Lopez-Aranda, J.; Munoz-Blanco, J.; Toro, F.; Quesada, M.; Pliego-Alfaro, F.; Mercado, J. Postharvest behaviour of transgenic strawberry with polygalacturonase or pectate lyase genes silenced (2009), Acta Hortic., 842, 573-576.
[Sesmero 2009] Sesmero, R.; Mitchell, J.; Mercado, J.; Quesada, M. Rheological characterisation of juices obtained from transgenic pectate lyase-silenced strawberry fruits (2009), Food Chem., 116, 426-432.
[Jia 2009] Jia, Y.; Feng, B.; Sun, W.; Zhang, X. Polygalacturonase, pectate lyase and pectin methylesterase activity in pathogenic strains of Phytophthora capsici incubated under different conditions (2009), J. Phytopathol., 157, 585-591.
[Youssef 2009] Youssef, S.; Jiménez-Bermudez, S.; Bellido, M.; Martíin-Pizarro, C.; Barcelo, M.; Abdal-Aziz, S.; Caballero, J.; Lopez-Aranda, J.; Pliego-Alfaro, F.; Munoz, J.; Quesada, M.; Mercado, J. Fruit yield and quality of strawberry plants transformed with a fruit specific strawberry pectate lyase gene (2009), Sci. Hortic., 119, 120-125.
[Payasi 2009] Payasi, A.; Sanwal, R.; Sanwal, G. Microbial pectate lyases: Characterization and enzymological properties (2009), World J. Microbiol. Biotechnol., 25, 1-14.
[Boland 2010] Boland, W.E.; Henriksen, E.D.; Doran-Peterson, J. Characterization of two Paenibacillus amylolyticus strain 27C64 pectate lyases with activity on highly methylated pectin (2010), Appl. Environ. Microbiol., 76, 6006-6009.
[Wang 2011] Wang, H.; Fu, L.; Zhang, X. Comparison of expression, purification and characterization of a new pectate lyase from Phytophthora capsici using two different methods (2011), BMC Biotechnol., 11, 32.
[Geric Stare 2011] Geric Stare, B.; Fouville, D.; ?irca, S.; Gallot, A.; Urek, G.; Grenier, E. Molecular variability and evolution of the pectate lyase (pel-2) parasitism gene in cyst nematodes parasitizing different solanaceous plants (2011), J. Mol. Evol., 72, 169-181.
[Mukhopadhyay 2012] Mukhopadhyay, A.; Dasgupta, A.K.; Chattopadhyay, D.; Chakrabarti, K. Improvement of thermostability and activity of pectate lyase in the presence of hydroxyapatite nanoparticles (2012), Biores. Technol., 116, 348-354.
[Cnossen-Fassoni 2013] Cnossen-Fassoni, A.; Bazzolli, D.M.; Brommonschenkel, S.H.; Fernandes de Araujo, E.; de Queiroz, M.V. The pectate lyase encoded by the pecCl1 gene is an important determinant for the aggressiveness of Colletotrichum lindemuthianum (2013), J. Microbiol., 51, 461-470.
[Zhou 2017a] Zhou, Z.; Liu, Y.; Chang, Z.; Wang, H.; Leier, A.; Marquez-Lago, T.T.; Ma, Y.; Li, J.; Song, J. Structure-based engineering of a pectate lyase with improved specific activity for ramie degumming (2017), Appl. Microbiol. Biotechnol., 101, 2919-2929 .
[Pose 2015] Pose, S.; Kirby, A.R.; Paniagua, C.; Waldron, K.W.; Morris, V.J.; Quesada, M.A.; Mercado, J.A. The nanostructural characterization of strawberry pectins in pectate lyase or polygalacturonase silenced fruits elucidates their role in softening (2015), Carbohydr. Polym., 132, 134-145 .
[Yang 2018] Yang, Y.; Zhang, Y.; Li, B.; Yang, X.; Dong, Y.; Qiu, D. A Verticillium dahliae pectate lyase induces plant immune responses and contributes to virulence (2018), Front. Plant Sci., 9, 1271 .
[Su 2015] Su, H.; Qiu, W.; Kong, Q.; Mi, S.; Han, Y. Thermostable pectate lyase from Caldicellulosiruptor kronotskyensis provides an efficient addition for plant biomass deconstruction (2015), J. Mol. Catal. B, 121, 104-112 .